One subsystem of iYL1228, a genome-scale metabolic model of Klebsiella pneumoniae subsp. pneumoniae MGH 78578: 12 reactions and 23 genes.

1. Alanyl aminopeptidase (cys-gly), EC 3.4.11.2, 3.4.13.18, 3.4.11.23, 3.4.11.1, 3.4.13.-
   Cys Gly C5H10N2O3S + H2O -> L-Cysteine + Glycine  (cytosol)
   Genes: pepA [KPN_04665] or pepB [KPN_02855] or pepN [KPN_00968] or iscS [KPN_02862]

2. Cysteine Desulfhydrase, EC 4.4.1.28, 4.4.1.8, 4.4.1.1
   L-Cysteine + H2O -> Hydrogen sulfide + Ammonium + Pyruvate  (cytosol)
   Genes: metC [KPN_03428]

3. Cysteine synthase, EC 2.5.1.47, 2.5.1.65
   O-Acetyl-L-serine + Hydrogen sulfide -> Acetate + L-Cysteine + H+  (cytosol)
   Genes: cysM [KPN_02769] or cysK [KPN_02761] or KPN_00409

4. L-cysteine sulfinic acid desulfurase, EC 4.1.1.12, 4.4.1.1
   3-Sulfino-L-alanine + 2 H+ -> L-Alanine + Sulfur dioxide  (cytosol)
   Genes: csdA [KPN_03161]

5. D-cysteine desulfhydrase, EC 4.4.1.15
   D-Cysteine + H2O -> Hydrogen sulfide + Ammonium + Pyruvate  (cytosol)
   Genes: yedO [KPN_02417]

6. 3-mercaptopyruvate sulfurtransferase, EC 2.8.1.2
   Hydrogen cyanide + Mercaptopyruvate -> H+ + Pyruvate + Thiocyanate  (cytosol)
   Genes: sseA [KPN_02851]

7. Sulfate adenyltransferase, EC 2.7.7.4
   ATP C10H12N5O13P3 + GTP C10H12N5O14P3 + H2O + Sulfate -> Adenosine 5'-phosphosulfate + GDP C10H12N5O11P2 + Phosphate + Diphosphate  (cytosol)
   Genes: cysN [KPN_03113] and cysD [KPN_03114]

8. Adenylyl-sulfate kinase, EC 2.7.1.25
   Adenosine 5'-phosphosulfate + ATP C10H12N5O13P3 -> ADP C10H12N5O10P2 + H+ + 3'-Phosphoadenylyl sulfate  (cytosol)
   Genes: cysC [KPN_03112]

9. Phosphoadenylyl-sulfate reductase (thioredoxin), EC 1.8.4.8
   3'-Phosphoadenylyl sulfate + Reduced thioredoxin -> 2 H+ + Adenosine 3',5'-bisphosphate + Sulfite + Oxidized thioredoxin  (cytosol)
   Genes: (cysH [KPN_03117] and trxC [KPN_02905]) or (cysH [KPN_03117] and trxA [KPN_04282])

10. Sulfite reductase (NADPH2), EC 1.8.1.2
   5 H+ + 3 NADPH + Sulfite -> 3 H2O + Hydrogen sulfide + 3 NADP+  (cytosol)
   Genes: cysJ [KPN_03119] and cysI [KPN_03118]

11. Phosphoadenylyl-sulfate reductase (glutaredoxin), EC 1.8.4.8
   Glutaredoxin (reduced) + 3'-Phosphoadenylyl sulfate -> Glutaredoxin (oxidized) + 2 H+ + Adenosine 3',5'-bisphosphate + Sulfite  (cytosol)
   Genes: (cysH [KPN_03117] and grxA [KPN_00880]) or (cysH [KPN_03117] and ydhD [KPN_01992]) or cysH [KPN_03117] or (cysH [KPN_03117] and grxC [KPN_03954])

12. Serine O-acetyltransferase, EC 2.3.1.30
   Acetyl-CoA + L-Serine <-> O-Acetyl-L-serine + CoA  (cytosol)
   Genes: cysE [KPN_03951]

Genes: cysC, pepA, pepB, pepN, iscS, cysM, cysK, KPN_00409, csdA, yedO, metC, sseA, cysH, trxC, trxA, grxA, ydhD, grxC, cysN, cysD, cysE, cysJ, cysI

Subsystem: Cysteine Metabolism